Normal physiologic MET receptors form dimers upon HGF signaling, and Cbl binding leads to ubiquitination
Savolitinib: A Promising Targeting Agent for Cancer. Tae Seung Lee, et al. Cancers (Basel). 2023 Oct;15(19):4708. PMC10571651, F1

(A) Normal physiologic MET receptors form dimers upon HGF signaling, and Cbl binding leads to ubiquitination. Upon ubiquitination, the MET receptor is degraded, and signal transduction ceases. (B) Oncogenesis pathway: when exon 14 is skipped and Cbl fails to bind to its receptor and is not ubiquitinated, or when the signaling system is amplified by MET amplification or chromosome fusion, it continuously activates tyrosine kinases and causes oncogenesis. Savolitinib inhibits this MET signaling pathway.

Text mining of the figure suggests these Homo sapiens genes: CBL, SRC, GAB1, HGF, GRB2
